Ortholog: DtxR family transcriptional regulator, manganese transport regulator
KEGG ortholog K11924
Symbol: mntR

Functional classification
* KEGG Orthology (KO) > Brite Hierarchies > Protein families: genetic information processing > Transcription factors
* Transcription factors > Prokaryotic type > Helix-turn-helix > Other families

Genes in model organisms
* Escherichia coli K-12 MG1655: mntR
* Bacillus subtilis subsp. subtilis 168: mntR

Cross-references
* COG: COG1321

References
* Waters LS et al. The Escherichia coli MntR miniregulon includes genes encoding a small protein and an efflux pump required for manganese homeostasis. J Bacteriol 193:5887-97 (2011) PMID:21908668
